L-valine biosynthesis in Staphylococcus aureus (strain Mu50 / ATCC 700699)

Class: Amino-acid biosynthesis

Sub-pathway: L-valine from pyruvate
Step 2 of 4: Ketol-acid reductoisomerase (NADP(+)), gene ilvC (SAV2056), UniProt P65151, EC 1.1.1.86
  (2R)-2,3-dihydroxy-3-methylbutanoate + NADP(+) = (2S)-2-acetolactate + NADPH + H(+) [RHEA:22068]
  (2R,3R)-2,3-dihydroxy-3-methylpentanoate + NADP(+) = (S)-2-ethyl-2-hydroxy-3-oxobutanoate + NADPH + H(+) [RHEA:13493]
  Cofactors: Mg(2+)
  Function: Involved in the biosynthesis of branched-chain amino acids (BCAA). Catalyzes an alkyl-migration followed by a ketol-acid reduction of (S)-2-acetolactate (S2AL) to yield (R)-2,3-dihydroxy-isovalerate. In the isomerase reaction, S2AL is rearranged via a Mg-dependent methyl migration to produce 3-hydroxy-3-methyl-2-ketobutyrate (HMKB). In the reductase reaction, this 2-ketoacid undergoes a metal-dependent reduction by NADPH to yield (R)-2,3-dihydroxy-isovalerate.
  Evidence for the pathway: by sequence model
Step 3 of 4: Dihydroxy-acid dehydratase, gene ilvD (SAV2053), UniProt P65156, EC 4.2.1.9
  (2R)-2,3-dihydroxy-3-methylbutanoate => 3-methyl-2-oxobutanoate + H2O [RHEA:24809]
  (2R,3R)-2,3-dihydroxy-3-methylpentanoate => (S)-3-methyl-2-oxopentanoate + H2O [RHEA:27694]
  Cofactors: [2Fe-2S] cluster, Mg(2+)
  Function: Functions in the biosynthesis of branched-chain amino acids. Catalyzes the dehydration of (2R,3R)-2,3-dihydroxy-3-methylpentanoate (2,3-dihydroxy-3-methylvalerate) into 2-oxo-3-methylpentanoate (2-oxo-3-methylvalerate) and of (2R)-2,3-dihydroxy-3-methylbutanoate (2,3-dihydroxyisovalerate) into 2-oxo-3-methylbutanoate (2-oxoisovalerate), the penultimate precursor to L-isoleucine and L-valine, respectively.
  Evidence for the pathway: by sequence model
Step 4 of 4: Probable branched-chain-amino-acid aminotransferase, gene ilvE (SAV0554), UniProt P63512, EC 2.6.1.42
  L-leucine + 2-oxoglutarate = 4-methyl-2-oxopentanoate + L-glutamate [RHEA:18321]
  L-isoleucine + 2-oxoglutarate = (S)-3-methyl-2-oxopentanoate + L-glutamate [RHEA:24801]
  L-valine + 2-oxoglutarate = 3-methyl-2-oxobutanoate + L-glutamate [RHEA:24813]
  Cofactors: pyridoxal 5'-phosphate
  Function: Acts on leucine, isoleucine and valine.
